Relations of Homo sapiens ALG13 in KEGG, through Pathway Commons
The pairs below are inferred automatically from reactions and complexes. Any citations are for those, not for the pair itself.

ALG13 catalyses a step that follows the step catalysed by B3GLCT; B4GALT5; ENTPD3; EXTL3; GBGT1; GCNT3; GCNT4; GXYLT1; GYS2; LFNG; MGAT5B; OGT; PLOD3; PNPT1; POGLUT1; POMGNT1.
ALG13 catalyses a step that precedes the step catalysed by AK3; B3GLCT; ENTPD3; ENTPD5; EXTL3; GBGT1; GCNT3; GCNT4; GXYLT1; LFNG; MGAT5B; OGT; PLOD3; PNPT1; POGLUT1; POMGNT1.